Host-microbial interactions in the metabolism of therapeutic and diet-derived xenobiotics
Host-microbial interactions in the metabolism of therapeutic and diet-derived xenobiotics. Rachel N. Carmody, et al. J Clin Invest. 2014 Oct 1;124(10):4173-4181. PMC4191041, F1

Direct mechanisms include (i) production of active compounds, (ii) detoxification, and (iii) direct binding to bacterial cells. Indirect mechanisms involve microbial manipulation of host physiology. (iv) Microbial participation in enterohepatic cycling: () compounds are inactivated by conjugation in the liver; () the conjugated compound passes into bile and is excreted into the intestinal lumen; () microbial enzymes release the conjugate group, reactivating the compound; and () the active compound reenters circulation. (v) Altered expression of host genes involved in xenobiotic metabolism. (vi) Altered kinetics due to microbial metabolites competing with xenobiotics for enzyme binding sites. (vii) Microbial production of metabolic pathway intermediates. (viii) Stimulation of immune responses through translocation or inflammation.
